# Mirtazapine Predicted Metabolism Pathway (SMP0174597, PW176272)

Organism: Homo sapiens
Category: Metabolic

## Summary
Metabolites of Mirtazapine are predicted with biotransformer.

## Proteins
Cytochrome P450 3A4 (CYP3A4, P08684)

## Compounds and other labels in the diagram
Liver; Mirtazapine

## References
PMID 35536252, PMID 11181494, PMID 3460094, PMID 3267210